Peptidoglycan biosynthesis in Syntrophobacter fumaroxidans (strain DSM 10017 / MPOB)

Class: Cell wall biogenesis

Member: D-alanine--D-alanine ligase, gene ddl (Sfum_4102), UniProt A0LQR5, EC 6.3.2.4
  2 D-alanine + ATP = D-alanyl-D-alanine + ADP + phosphate + H(+) [RHEA:11224]
  Cofactors: Mg(2+), Mn(2+)
  Location: Cytoplasm
  Function: Cell wall formation.
  Evidence for the pathway: by sequence model
Member: UDP-N-acetylglucosamine 1-carboxyvinyltransferase, gene murA (Sfum_1715), UniProt A0LJ00, EC 2.5.1.7
  phosphoenolpyruvate + UDP-N-acetyl-alpha-D-glucosamine = UDP-N-acetyl-3-O-(1-carboxyvinyl)-alpha-D-glucosamine + phosphate [RHEA:18681]
  Location: Cytoplasm
  Evidence for the pathway: by sequence model
Member: UDP-N-acetylenolpyruvoylglucosamine reductase, gene murB (Sfum_3471), UniProt A0LNZ0, EC 1.3.1.98
  UDP-N-acetyl-alpha-D-muramate + NADP(+) = UDP-N-acetyl-3-O-(1-carboxyvinyl)-alpha-D-glucosamine + NADPH + H(+) [RHEA:12248]
  Cofactors: FAD
  Location: Cytoplasm
  Function: Cell wall formation.
  Evidence for the pathway: by sequence model
Member: UDP-N-acetylmuramate--L-alanine ligase, gene murC (Sfum_3470), UniProt A0LNY9, EC 6.3.2.8
  UDP-N-acetyl-alpha-D-muramate + L-alanine + ATP = UDP-N-acetyl-alpha-D-muramoyl-L-alanine + ADP + phosphate + H(+) [RHEA:23372]
  Location: Cytoplasm
  Evidence for the pathway: by sequence model
